MNXR205332: reaction in the MetaNetX namespace

Reaction: 19-hydroxytestosterone (MNXM1104220) + O2 (MNXM735438) = 19-oxotestosterone (MNXM3143) + H2O2 (MNXM732620)
Mass and charge balanced.

The same reaction in each source database:
- VMH HMR_2030: O2 + w hydroxy testosterone => Hydrogen peroxide + 19-Oxo-Testosterone
